IL34 (interleukin 34)
Homo sapiens, CollecTRI2

Regulator class: other regulator or complex
Content: signed links from curated resources and from text mining of abstracts (ExTRI2); counts in brackets are statements of an increase or a decrease

Activated targets (2):
- ITGAX (integrin subunit alpha X): GOA; PMID 30687013
- CCL2 (C-C motif chemokine ligand 2): GOA; PMID 30687013
